Organism: Homo sapiens
Type: enzyme
EC: 2.7.11.1
Location: Nucleus; Nucleus; Cytoplasm; nucleolus
General function: Involved in protein kinase activity
Specific function: ATP + a protein = ADP + a phosphoprotein
Domains: Pkinase (PF00069)

## Associated metabolites
Adenosine triphosphate; ADP

## Gene Ontology
Function: protein kinase activity; protein serine/threonine kinase activity; transferase activity; transferase activity, transferring phosphorus-containing groups; kinase activity; nucleoside binding; purine nucleoside binding; adenyl nucleotide binding; adenyl ribonucleotide binding; atp binding; catalytic activity; binding
Process: metabolic process; cellular metabolic process; phosphate metabolic process; phosphorus metabolic process; phosphorylation; protein amino acid phosphorylation

## References
PMID 14702039, PMID 15489334, PMID 11780052, PMID 19756140, PMID 11973348

Protein: Serine/threonine-protein kinase 35 (gene STK35, UniProt Q8TDR2, HMDBP01285, locus 20p13); also called CLIK-1, CLP-36-interacting kinase 1, PDLIM1-interacting kinase 1, Serine/threonine-protein kinase 35 L1